Organism: Homo sapiens

Components:
- TRAPPC13 (Trafficking protein particle complex subunit 13, UniProt A5PLN9)
- TRAPPC3 (Trafficking protein particle complex subunit 3, UniProt O43617)
- TRAPPC2 (Trafficking protein particle complex subunit 2, UniProt P0DI81)
- TRAPPC10 (Trafficking protein particle complex subunit 10, UniProt P48553)
- TRAPPC6B (Trafficking protein particle complex subunit 6B, UniProt Q86SZ2)
- TRAPPC5 (Trafficking protein particle complex subunit 5, UniProt Q8IUR0)
- TRAPPC9 (Trafficking protein particle complex subunit 9, UniProt Q96Q05)
- TRAPPC2L (Trafficking protein particle complex subunit 2-like protein, UniProt Q9UL33)
- TRAPPC4 (Trafficking protein particle complex subunit 4, UniProt Q9Y296)
- TRAPPC1 (Trafficking protein particle complex subunit 1, UniProt Q9Y5R8)

Disease: Colorectal cancer [MONDO:0005575]: A primary or metastatic malignant neoplasm that affects the colon or rectum.; Spondyloepiphyseal dysplasia tarda [MONDO:0019667]: Spondyloepiphyseal dysplasia tarda (SEDT) is characterized by disproportionate short stature in adolescence or adulthood, associated with a short trunk and arms and barrel-shaped chest.
PDB structures: 3KXC, 2CFH
Evidence: biological system reconstruction evidence based on inference from background scientific knowledge used in manual assertion (ECO:0005547)
References: PMID 24917561, PMID 27066478

Complex: TRAPP II complex, TRAPPC2 variant
Complex Portal accession: CPX-4749
Also called: transport protein particle complex; TRAPP-II complex

Multimeric vesicle tethering complex involved in vesicle transport between endoplasmic reticulum and Golgi compartments and in the regulation of COPI vesicle coating. Acts as guanine exchange factors towards RAB1 (P62820) and RabE/Rab11 (P62491). Mutations in the core subunit TRAPPC2 are known to cause Spondyloepiphyseal dysplasia tarda (SEDT), while TRAPPC4 was implicated in tumorigenesis of colorectal cancer.

Properties: Evolutionary conserved complex and originally described in yeast, where three TRAPP complexes are known to exist: TRAPPI (CPX-1940), TRAPPII (CPX-1939) and TRAPPIII (CPX-1383). In mammals only TRAPPII (this and CPX-6902) and TRAPPIII (CPX-4750, CPX-6903) exist, they share a common core subcomplex (also called TRAPPI) formed by TRAPPC1, TRAPPC2, TRAPPC2L, TRAPPC3, TRAPPC4 and TRAPPC5.

Gene Ontology: guanyl-nucleotide exchange factor activity (GO:0005085); TRAPPII protein complex (GO:1990071); vesicle coating (GO:0006901); endoplasmic reticulum to Golgi vesicle-mediated transport (GO:0006888); vesicle tethering (GO:0099022); cytoplasm (GO:0005737)